Enzyme: YCK2
Species: Saccharomyces cerevisiae
Database: iPTMnet
Note: the organism is that of the substrates

Substrates (phosphorylation sites) (5):
- OPY2 (Opy2p): S236 (PhosphoGRID); S242 (PhosphoGRID); S243 (PhosphoGRID); T239 (PhosphoGRID); PMID 20932477
- PMA1 (H(+)-exporting P2-type ATPase PMA1): S507 (PhosphoGRID); PMID 8943257
- PTR3 (Ptr3p): T525 (PhosphoGRID); PMID 17984223
- STE2 (alpha-factor pheromone receptor STE2): S331 (PhosphoGRID); S338 (PhosphoGRID); S339 (PhosphoGRID); S342 (PhosphoGRID); S356 (PhosphoGRID); S360 (PhosphoGRID); PMID 17330950, 19684113, 19779198, 19828733
- UBR1 (E3 ubiquitin-protein ligase UBR1): S300 (RLIMS-P); PMID 19033468
